# Coagulation factor XIIa (Coagulation factor XII, F12, UniProt P00748)

Organism: Homo sapiens
Cofactors: Cortexolone
EC: 3.4.21.38

## Function
Factor XII is a serum glycoprotein that participates in the initiation of blood coagulation, fibrinolysis, and the generation of bradykinin and angiotensin. Prekallikrein is cleaved by factor XII to form kallikrein, which then cleaves factor XII first to alpha-factor XIIa and then trypsin cleaves it to beta- factor XIIa. Alpha-factor XIIa activates factor XI to factor XIa

## Reactions catalysed
Coagulation factor XI => Coagulation factor XIa

## Reactions it takes part in
Coagulation factor XII => Coagulation factor XIIa; catalysed by Plasma kallikrein
Coagulation factor XII => Coagulation factor XIIa + Kininogen-1; catalysed by Plasma kallikrein, Collagen alpha-1(I) chain